Ubiquinone biosynthesis in Burkholderia orbicola (strain AU 1054)

Class: Cofactor biosynthesis

Member: 3-demethoxyubiquinol 3-hydroxylase, gene coq7 (Bcen_0067), UniProt Q1BZH3, EC 1.14.99.60
  a 5-methoxy-2-methyl-3-(all-trans-polyprenyl)benzene-1,4-diol + AH2 + O2 = a 3-demethylubiquinol + A + H2O [RHEA:50908]
  Cofactors: Fe cation
  Location: Cell membrane; Peripheral membrane protein
  Function: Catalyzes the hydroxylation of 2-nonaprenyl-3-methyl-6-methoxy-1,4-benzoquinol during ubiquinone biosynthesis.
  Evidence for the pathway: by sequence model
Member: 4-hydroxybenzoate octaprenyltransferase, gene ubiA (Bcen_0245), UniProt Q1BYZ6, EC 2.5.1.39
  all-trans-octaprenyl diphosphate + 4-hydroxybenzoate = 4-hydroxy-3-(all-trans-octaprenyl)benzoate + diphosphate [RHEA:27782]
  Cofactors: Mg(2+)
  Location: Cell inner membrane; Multi-pass membrane protein
  Evidence for the pathway: by sequence model
Member: Probable chorismate pyruvate-lyase, gene ubiC (Bcen_1734), UniProt Q1BUR8, EC 4.1.3.40
  chorismate = 4-hydroxybenzoate + pyruvate [RHEA:16505]
  Location: Cytoplasm
  Function: Removes the pyruvyl group from chorismate, with concomitant aromatization of the ring, to provide 4-hydroxybenzoate (4HB) for the ubiquinone pathway.
  Evidence for the pathway: by sequence model
Member: 3-octaprenyl-4-hydroxybenzoate carboxy-lyase, gene ubiD (Bcen_0473), UniProt Q1BYC0, EC 4.1.1.98
  a 4-hydroxy-3-(all-trans-polyprenyl)benzoate + H(+) = a 2-(all-trans-polyprenyl)phenol + CO2 [RHEA:41680]
  Cofactors: prenylated FMN, Mn(2+)
  Location: Cell membrane; Peripheral membrane protein
  Evidence for the pathway: by sequence model
Member: Ubiquinone/menaquinone biosynthesis C-methyltransferase UbiE, gene ubiE (Bcen_2120), UniProt Q1BTN4, EC 2.1.1.163, 2.1.1.201
  a 2-demethylmenaquinol + S-adenosyl-L-methionine = a menaquinol + S-adenosyl-L-homocysteine + H(+) [RHEA:42640]
  a 2-methoxy-6-(all-trans-polyprenyl)benzene-1,4-diol + S-adenosyl-L-methionine = a 5-methoxy-2-methyl-3-(all-trans-polyprenyl)benzene-1,4-diol + S-adenosyl-L-homocysteine + H(+) [RHEA:28286]
  Evidence for the pathway: by sequence model
Member: Ubiquinone biosynthesis O-methyltransferase, gene ubiG (Bcen_0559), UniProt Q1BY35, EC 2.1.1.222, 2.1.1.64
  a 3-demethylubiquinol + S-adenosyl-L-methionine = a ubiquinol + S-adenosyl-L-homocysteine + H(+) [RHEA:44380]
  a 3-(all-trans-polyprenyl)benzene-1,2-diol + S-adenosyl-L-methionine = a 2-methoxy-6-(all-trans-polyprenyl)phenol + S-adenosyl-L-homocysteine + H(+) [RHEA:31411]
  Evidence for the pathway: by sequence model
